Left side:
- cob(I)yrinate a,c diamide-[corrinoid adenosyltransferase]: GENERIC:14746; reactive part cob(I)yrinate a,c diamide (CHEBI:58575); reactive part an L-alpha amino acid residue (CHEBI:83228)
- ATP [ATP(4−)]: CHEBI:30616; formula C10H12N5O13P3, charge -4; SMILES Nc1ncnc2c1ncn2[C@@H]1O[C@H](COP(=O)([O-])OP(=O)([O-])OP(=O)([O-])[O-])[C@@H](O)[C@H]1O
Right side:
- adenosylcob(III)yrinate a,c-diamide [adenosylcob(III)yrinate a,c-diamide(4−)]: CHEBI:58503; formula C55H68CoN11O15, charge -4; SMILES C/C1=C2/N([Co+]C[C@H]3O[C@@H](n4cnc5c(N)ncnc54)[C@H](O)[C@@H]3O)[C@H]([C@H](CC(=O)[O-])[C@@]2(C)CCC(=O)[O-])[C@]2(C)N=C(/C(C)=C3\N=C(/C=C4\N=C1[C@@H](CCC(=O)[O-])C4(C)C)[C@@H](CCC(=O)[O-])[C@]3(C)CC(N)=O)[C@@H](CCC(=O)[O-])[C@]2(C)CC(N)=O
- apo-[corrinoid adenosyltransferase]: GENERIC:14743; reactive part an L-alpha amino acid residue (CHEBI:83228)
- triphosphate [triphosphate(5−)]: CHEBI:18036; formula O10P3, charge -5; SMILES O=P([O-])([O-])OP(=O)([O-])OP(=O)([O-])[O-]
Reaction SMILES (left to right): C/C1=C2/N3[C@H]([C@H](CC(=O)[O-])[C@@]2(C)CCC(=O)[O-])[C@]2(C)/[N+]4=C(C(/C)=C5\[N+]6=C(/C=C7\[N+](=C1[C@@H](CCC(=O)[O-])C7(C)C)[Co-3]364)[C@@H](CCC(=O)[O-])[C@]5(C)CC(N)=O)\[C@@H](CCC(=O)[O-])[C@]2(C)CC(N)=O.*N[C@@H](*)C(*)=O.NC1=NC=NC2=C1N=CN2[C@@H]1O[C@H](COP(=O)([O-])OP(=O)([O-])OP(=O)([O-])[O-])[C@@H](O)[C@H]1O>>C/C1=C2/N([Co+]C[C@H]3O[C@@H](N4/C=N\C5=C4N=CN=C5N)[C@H](O)[C@@H]3O)[C@H]([C@H](CC(=O)[O-])[C@@]2(C)CCC(=O)[O-])[C@]2(C)/N=C(C(/C)=C3\N=C(/C=C4\N=C1[C@@H](CCC(=O)[O-])C4(C)C)[C@@H](CCC(=O)[O-])[C@]3(C)CC(N)=O)\[C@@H](CCC(=O)[O-])[C@]2(C)CC(N)=O.*N[C@@H](*)C(*)=O.O=P([O-])([O-])OP(=O)([O-])OP(=O)([O-])[O-]
Status: approved, chemically balanced.

Literature: PMID:5946606, PMID:19236001, PMID:19933577, PMID:11148030, PMID:7860601, PMID:10894741, PMID:11408479

These participants make up RHEA:56808: cob(I)yrinate a,c diamide-[corrinoid adenosyltransferase] + ATP = adenosylcob(III)yrinate a,c-diamide + apo-[corrinoid adenosyltransferase] + triphosphate
Cross-references: MetaCyc R344-RXN
Comment: RHEA:56808 part of RHEA:11528
